MNXR108462: S-adenosyl-L-methionine:3'-hydroxy-N-methyl-(S)-coclaurine 4'-O-methyltransferase

Reaction: (S)-reticuline + S-adenosyl-L-homocysteine + H(+) = S-adenosyl-L-methionine + (S)-3'-hydroxy-N-methylcoclaurine
Mass and charge balanced.
Compounds:
- (S)-reticuline (MNXM1059; chebi:57873), C19H24NO4, charge 1, SMILES COC1=CC2=C(C=C1O)[C@H](CC1=CC(O)=C(OC)C=C1)[NH+](C)CC2
- S-adenosyl-L-homocysteine (MNXM1102167; chebi:57856), C14H20N6O5S, charge 0, SMILES NC1=NC=NC2=C1N=CN2[C@@H]1O[C@H](CSCC[C@H]([NH3+])C(=O)[O-])[C@@H](O)[C@H]1O
- H(+) (MNXM1; mnx:PROTON), H, charge 1, SMILES [H+]
- S-adenosyl-L-methionine (MNXM1363767; chebi:59789), C15H23N6O5S, charge 1, SMILES C[S+](CC[C@H]([NH3+])C(=O)[O-])C[C@H]1O[C@@H](N2C=NC3=C2N=CN=C3N)[C@H](O)[C@@H]1O
- (S)-3'-hydroxy-N-methylcoclaurine (MNXM1452; chebi:58010), C18H22NO4, charge 1, SMILES COC1=CC2=C(C=C1O)[C@H](CC1=CC=C(O)C(O)=C1)[NH+](C)CC2
EC numbers: 2.1.1.116 (3'-hydroxy-N-methyl-(S)-coclaurine 4'-O-methyltransferase)

The same reaction in each source database:
- KEGG R03832 (S-adenosyl-L-methionine:3'-hydroxy-N-methyl-(S)-coclaurine 4'-O-methyltransferase): S-Adenosyl-L-methionine + 3'-Hydroxy-N-methyl-(S)-coclaurine <=> S-Adenosyl-L-homocysteine + (S)-Reticuline + H+
- MetaCyc 2.1.1.116-RXN: S-adenosyl-L-methionine + (S)-3'-hydroxy-N-methylcoclaurine => H+ + S-adenosyl-L-homocysteine + (S)-reticuline
- Rhea 17789: (S)-3'-hydroxy-N-methylcoclaurine + S-adenosyl-L-methionine = (S)-reticuline + S-adenosyl-L-homocysteine + H(+)
- ModelSEED rxn02711 (S-Adenosyl-L-methionine:3'-hydroxy-N-methyl-(S)-coclaurine 4'-O-methyltransferase; 3'-hydroxy-N-methyl-(S)-coclaurine 4'-O-methyltransferase; 4'-O-methyltransferase; R03832; S-Adenosyl-L-methionine:3'-hydroxy-N-methyl-(S)-coclaurine; S-adenosyl-L-methionine:3'-hydroxy-N-methyl-(S)-coclaurine 4'-O-methyltransferase): S-Adenosyl-L-methionine + (S)-3'-Hydroxy-N-methylcoclaurine = S-Adenosyl-homocysteine + H+ + (+)-Reticuline
